A biochemical reaction

Equation:
1-Hydroxy-2-naphthoate + Oxygen <=> (3Z)-4-(2-Carboxyphenyl)-2-oxobut-3-enoate

Compounds:
* Oxygen (C00007, O2)
* 1-Hydroxy-2-naphthoate (C03203, C11H8O3)
* (3Z)-4-(2-Carboxyphenyl)-2-oxobut-3-enoate (C16149, C11H8O5)

Substrate-product pairs:
* 1-Hydroxy-2-naphthoate / (3Z)-4-(2-Carboxyphenyl)-2-oxobut-3-enoate (RC00937)

Pathways:
* Polycyclic aromatic hydrocarbon degradation (map00624)
* Microbial metabolism in diverse environments (map01120)

The reaction described above: 1-hydroxy-2-naphthoate:oxygen 1,2-oxidoreductase (decyclizing)
KEGG reaction R07657

Enzymes:
* 1-hydroxy-2-naphthoate 1,2-dioxygenase (EC 1.13.11.38)

Orthologs:
* 1-hydroxy-2-naphthoate dioxygenase (phdI, K11948)

Comment:
* PhdI

Cross-references:
* RHEA: 14752
